# EIF1 (eukaryotic translation initiation factor 1)

Organism: Homo sapiens
Source: PhosphoSitePlus regulatory sites

Modified sites with a known effect (1):
- T72 phosphorylation: KKFACNGtVIEHPEY | domain SUI1 | process: translation, induced | note: ZFAND2A translation | PMID 24898249

Protein type: Translation; Translation initiation
UniProt: P41567
